Organism: Homo sapiens

Regulation collected from pathway and interaction resources:
1. FYN (Tyrosine-protein kinase Fyn) activates [this gene product] [InnateDB, PhosphoSite, SIGNOR, dbPTM, iPTMnet; PMID 16920917, 17928527]
2. FLT1 (Vascular endothelial growth factor receptor 1) acts on [this gene product] [Cellinker; PMID 32589946]
3. HAVCR1 (Hepatitis A virus cellular receptor 1) acts on [this gene product] [Cellinker, connectomeDB2020; PMID 20566714]
4. Phosphorylation at Tyr188 by FYN [PhosphoSite, SIGNOR, dbPTM; PMID 16920917, 17928527]

Intercellular roles and location: adhesion, cell adhesion, cell surface, extracellular, plasma membrane, plasma membrane transmembrane, receptor, transmembrane

Target: CD300LB
Identifier: A8K4G0
Protein name: CMRF35-like molecule 7